MNXR135699: 2-Acyl-sn-glycero-3-phosphoglycerol (n-C14:1) transporter via facilitated diffusion (periplasm)

Reaction: 2-Acyl-sn-glycero-3-phosphoglycerol tetradec-7-enoyl (MNXM146502) [side 1] = 2-Acyl-sn-glycero-3-phosphoglycerol tetradec-7-enoyl (MNXM146502) [side 2]
Mass and charge balanced. Transport between compartments.

The same reaction in each source database:
- ModelSEED rxn07955 (2-Acyl-sn-glycero-3-phosphoglycerol (n-C14:1) transporter via facilitated diffusion (periplasm); 2-Acyl-sn-glycero-3-phosphoglycerol (n-C14:1) transporter via facilitated diffusion; 2AGPG141tipp): 2-Acyl-sn-glycero-3-phosphoglycerol tetradec-7-enoyl [outside] = 2-Acyl-sn-glycero-3-phosphoglycerol tetradec-7-enoyl [inside]
